Organism: Homo sapiens
Category: Disease

Description:
Familial Hypercholanemia can be caused by mutations in the TJP2, BAAT or EPHX1 genes which code for bile acid-CoA:amino acid N-acyltransferase, which plays a part in the metabolism of in bile acids. This enzyme plays a particularly important role in the hepatocytes of the liver. In this region the said enzyme is in part responsible for the catalysis of C24 bile acids (also known as choloneates) at a point preceding excretion into bile canaliculi. Bile is made up of many components, though two major ones are chenodeoxycholic acid and cholic acid. First, the bile acids undergo a process of conversion into acyl-CoA thioester. This occurs in two regions: in peroxisomes or endoplasmic reticulum (the latter are known as the secondary bile acids). Second, the bile acids undergo a process of conjugation which increases the detergent property, in particular in the intestine. In turn, the absorption of vitamins which are lipid soluble is faciliatated. In later steps, the deconjugation of bile acids is performed by bacteria and at this stage the bile acids are then returned to the liver to once again undergo the process of reconjugation. Familial hypercholanemia is characterized by increased bile acids in plasma. Symptoms include rickets and steatorrhea.

Reactions:
1. Transport: CE(22:2(13Z,16Z)) [Extracellular Space] => CE(22:2(13Z,16Z))
2. Water + CE(22:2(13Z,16Z)) => Palmitic acid + Cholesterol; catalysed by Lysosomal acid lipase/cholesteryl ester hydrolase (LIPA); EC 3.1.1.13
3. Transport: Cholesterol [Extracellular Space] => Cholesterol
4. Oxygen + Cholesterol + NADPH => Water + NADP + 7a-Hydroxycholesterol; catalysed by Cholesterol 7-alpha-monooxygenase (CYP7A1); EC 1.14.13.17
5. 7a-Hydroxycholesterol + NAD => NADH + 7a-Hydroxy-cholestene-3-one; catalysed by 3 beta-hydroxysteroid dehydrogenase type 7 (HSD3B7)
6. Oxygen + NADPH + 7a-Hydroxy-cholestene-3-one => Water + 7a,12a-Dihydroxy-cholestene-3-one + NADP; catalysed by 7-alpha-hydroxycholest-4-en-3-one 12-alpha-hydroxylase (CYP8B1); EC 1.14.13.95
7. 7a,12a-Dihydroxy-cholestene-3-one + NADPH => NADP + 7a,12a-Dihydroxy-5b-cholestan-3-one; catalysed by 3-oxo-5-beta-steroid 4-dehydrogenase (AKR1D1); EC 1.3.1.3
8. NADP + 7a,12a-Dihydroxy-5b-cholestan-3-one => NADPH + 5-b-Cholestane-3a ,7a ,12a-triol; catalysed by Aldo-keto reductase family 1 member C4 (AKR1C4)
9. 3 Oxygen + 3 NADPH + 5-b-Cholestane-3a ,7a ,12a-triol => 4 Water + 3 NADP + 27-Deoxy-5b-cyprinol; catalysed by Sterol 26-hydroxylase, mitochondrial (CYP27A1); EC 1.14.13.15
10. 3 Oxygen + 3 NADPH + 27-Deoxy-5b-cyprinol => 4 Water + 3 NADP + 3a,7a,12a-Trihydroxy-5b-cholestan-26-al; catalysed by Sterol 26-hydroxylase, mitochondrial (CYP27A1); EC 1.14.13.15
11. 3a,7a,12a-Trihydroxy-5b-cholestan-26-al => 3α,7α,12α-Trihydroxy-5β-cholestanoic acid; catalysed by Sterol 26-hydroxylase, mitochondrial (CYP27A1); EC 1.14.13.15
12. Coenzyme A + 3α,7α,12α-Trihydroxy-5β-cholestanoic acid + Adenosine triphosphate => Adenosine diphosphate + 3a,7a,12a-Trihydroxy-5b-24-oxocholestanoyl-CoA + Pyrophosphate; catalysed by Bile acyl-CoA synthetase (SLC27A5); EC 6.2.1.7
13. 3a,7a,12a-Trihydroxy-5b-24-oxocholestanoyl-CoA => 3a,7a,12a-Trihydroxy-5b-24-oxocholestanoyl-CoA (the change is not specified); catalysed by Alpha-methylacyl-CoA racemase (AMACR); EC 5.1.99.4; in Peroxisome
14. 3a,7a,12a-Trihydroxy-5b-24-oxocholestanoyl-CoA + Acceptor + Water => Reduced acceptor + 3a,7a,12a-Trihydroxy-5b-cholest-24-enoyl-CoA; catalysed by Peroxisomal acyl-coenzyme A oxidase 2 (ACOX2); EC 1.17.99.3; in Peroxisome
15. Water + 3a,7a,12a-Trihydroxy-5b-cholest-24-enoyl-CoA => 3a,7a,12a,24-Tetrahydroxy-5b-cholestanoyl-CoA; catalysed by Peroxisomal multifunctional enzyme type 2 (HSD17B4); in Peroxisome
16. NAD + 3a,7a,12a,24-Tetrahydroxy-5b-cholestanoyl-CoA => 3a,7a,12a-Trihydroxy-5b-24-oxocholestanoyl-CoA + NADH; catalysed by Peroxisomal multifunctional enzyme type 2 (HSD17B4); in Peroxisome
17. 3a,7a,12a-Trihydroxy-5b-24-oxocholestanoyl-CoA + Coenzyme A => Propionyl-CoA + Choloyl-CoA; catalysed by Non-specific lipid-transfer protein (SCP2); EC 2.3.1.176; in Peroxisome
18. Choloyl-CoA + Glycine => Coenzyme A + Glycocholic acid; catalysed by Bile acid-CoA:amino acid N-acyltransferase (BAAT)
19. Taurine + Choloyl-CoA => Taurocholic acid + Coenzyme A; catalysed by Bile acid-CoA:amino acid N-acyltransferase (BAAT); in Cytoplasm
20. 27-Deoxy-5b-cyprinol => 5b-Cyprinol sulfate
21. 3 Oxygen + Cholesterol + 3 NADPH => 4 Water + 3 NADP + 27-Hydroxycholesterol; catalysed by 25-hydroxycholesterol 7-alpha-hydroxylase (CYP7B1); EC 1.14.13.100
22. Oxygen + NADPH + 27-Hydroxycholesterol => Water + NADP + 7-a,27-Dihydroxycholesterol; catalysed by 25-hydroxycholesterol 7-alpha-hydroxylase (CYP7B1); EC 1.14.13.100
23. 7-a,27-Dihydroxycholesterol + NADP => 7 α,26-Dihydroxy-4-cholesten-3-one + NADPH; catalysed by 3 beta-hydroxysteroid dehydrogenase type 7 (HSD3B7); in Endoplasmic Reticulum
24. Oxygen + NADPH + 27-Hydroxycholesterol => Water + NADP + 7-a,27-Dihydroxycholesterol; catalysed by Cholesterol 7-alpha-monooxygenase (CYP7A1); EC 1.14.13.17
25. 3 Oxygen + 3 NADPH + 27-Hydroxycholesterol => 4 Water + 3 NADP + 3 β-Hydroxy-5-cholestenoate; catalysed by Sterol 26-hydroxylase, mitochondrial (CYP27A1); EC 1.14.13.15
26. Oxygen + 3 β-Hydroxy-5-cholestenoate + NADPH => Water + 3β,7α-Dihydroxy-5-cholestenoate + NADP; catalysed by 25-hydroxycholesterol 7-alpha-hydroxylase (CYP7B1); EC 1.14.13.100
27. 3β,7α-Dihydroxy-5-cholestenoate + NAD => NADH + 7α-Hydroxy-3-oxo-4-cholestenoate; catalysed by 3 beta-hydroxysteroid dehydrogenase type 7 (HSD3B7)
28. Oxygen + Cholesterol + AH2 => Water + 25-Hydroxycholesterol + A; catalysed by Cholesterol 25-hydroxylase (CH25H); EC 1.14.99.38; in Endoplasmic Reticulum
29. Oxygen + NADPH + 25-Hydroxycholesterol => Water + NADP + 7-a,25-Dihydroxycholesterol; catalysed by 25-hydroxycholesterol 7-alpha-hydroxylase (CYP7B1); EC 1.14.13.100
30. Oxygen + Cholesterol + NADPH => Water + 24-Hydroxycholesterol + NADP; catalysed by Cholesterol 24-hydroxylase (CYP46A1); EC 1.14.13.98
31. 24-Hydroxycholesterol + Oxygen + NADPH => Water + NADP + (24R)-Cholest-5-ene-3-β,7-α,24-triol; catalysed by 24-hydroxycholesterol 7-alpha-hydroxylase (CYP39A1); EC 1.14.13.99
32. 7a-Hydroxy-5b-cholestan-3-one + NAD => 3a,7a-Dihydroxy-5b-cholestane + NADP; catalysed by Aldo-keto reductase family 1 member C4 (AKR1C4); in Cytosol
33. 3 Oxygen + 3 NADPH + 3a,7a-Dihydroxy-5b-cholestane => 3 Water + 3 NADP + 3 α,7 α,26-Trihydroxy-5β-cholestane; catalysed by Sterol 26-hydroxylase, mitochondrial (CYP27A1); EC 1.14.13.15
34. 3 α,7 α,26-Trihydroxy-5β-cholestane => 3a,7a-Dihydroxy-5b-cholestan-26-al; catalysed by Sterol 26-hydroxylase, mitochondrial (CYP27A1); EC 1.14.13.15
35. 3a,7a-Dihydroxy-5b-cholestan-26-al => 3α,7α-Dihydroxycoprostanic acid; catalysed by Sterol 26-hydroxylase, mitochondrial (CYP27A1); EC 1.14.13.15
36. Coenzyme A + 3α,7α-Dihydroxycoprostanic acid + Adenosine triphosphate => 3'-AMP + 3a,7a-Dihydroxy-5b-cholestanoyl-CoA + Pyrophosphate; catalysed by Bile acyl-CoA synthetase (SLC27A5); EC 6.2.1.7
37. 3a,7a-Dihydroxy-5b-cholestanoyl-CoA => 3a,7a-Dihydroxy-5b-cholestanoyl-CoA (the change is not specified); catalysed by Alpha-methylacyl-CoA racemase (AMACR); EC 5.1.99.4; in Peroxisome
38. 3a,7a-Dihydroxy-5b-cholestanoyl-CoA + Water => 3a,7a-Dihydroxy-5b-cholest-24-enoyl-CoA; catalysed by Peroxisomal acyl-coenzyme A oxidase 2 (ACOX2); EC 1.17.99.3; in Peroxisome
39. Water + 3a,7a-Dihydroxy-5b-cholest-24-enoyl-CoA => 3 α,7 α,24-Trihydroxy-5β-cholestanoyl-CoA; catalysed by Peroxisomal multifunctional enzyme type 2 (HSD17B4); in Peroxisome
40. 3 α,7 α,24-Trihydroxy-5β-cholestanoyl-CoA => Chenodeoxycholoyl-CoA + Water; catalysed by Peroxisomal multifunctional enzyme type 2 (HSD17B4); in Peroxisome
41. Taurine + Chenodeoxycholoyl-CoA => Taurochenodesoxycholic acid; catalysed by Bile acid-CoA:amino acid N-acyltransferase (BAAT)
42. Glycine + Chenodeoxycholoyl-CoA => Chenodeoxycholic acid glycine conjugate + Glycocholic acid; catalysed by Bile acid-CoA:amino acid N-acyltransferase (BAAT)
43. Chenodeoxycholoyl-CoA + Coenzyme A => Chenodeoxycholoyl-CoA + Propionyl-CoA; catalysed by Non-specific lipid-transfer protein (SCP2); EC 2.3.1.176; in Peroxisome
44. 3'-AMP + Choloyl-CoA + Pyrophosphate => Coenzyme A + Cholic acid + Adenosine triphosphate; catalysed by Bile acyl-CoA synthetase (SLC27A5); EC 6.2.1.7
45. Cholic acid + Chenodeoxycholoyl-CoA + Adenosine triphosphate => 3'-AMP + Chenodeoxycholic acid + Pyrophosphate; catalysed by Bile acyl-CoA synthetase (SLC27A5); EC 6.2.1.7
46. 7a-Hydroxy-5b-cholestan-3-one + NADP => NADPH + 7a-Hydroxy-cholestene-3-one; catalysed by 3-oxo-5-beta-steroid 4-dehydrogenase (AKR1D1); EC 1.3.1.3

Linked pathways:
Intestinal Microflora via Lithocholic acid glycine conjugate, Taurochenodesoxycholic acid, Lithocholyltaurine, Chenodeoxycholic acid glycine conjugate, Chenodeoxycholic acid, Lithocholic acid; Intestinal Microflora via Cholic acid, Glycocholic acid, Deoxycholic acid glycine conjugate, Taurocholic acid, Taurodeoxycholic acid, Deoxycholic acid; Steroid Biosynthesis (SMP0000023) via Cholesterol

Proteins:
Peroxisomal acyl-coenzyme A oxidase 2 (ACOX2, Q99424); 25-hydroxycholesterol 7-alpha-hydroxylase (CYP7B1, O75881); 3-oxo-5-beta-steroid 4-dehydrogenase (AKR1D1, P51857); Bile acid-CoA:amino acid N-acyltransferase (BAAT, Q14032); Aldo-keto reductase family 1 member C4 (AKR1C4, P17516); Lysosomal acid lipase/cholesteryl ester hydrolase (LIPA, P38571); Cholesterol 7-alpha-monooxygenase (CYP7A1, P22680); Non-specific lipid-transfer protein (SCP2, P22307); Peroxisomal multifunctional enzyme type 2 (HSD17B4, P51659); 3 beta-hydroxysteroid dehydrogenase type 7 (HSD3B7, Q9H2F3); Cholesterol 24-hydroxylase (CYP46A1, Q9Y6A2); Sterol 26-hydroxylase, mitochondrial (CYP27A1, Q02318); Bile acyl-CoA synthetase (SLC27A5, Q9Y2P5); Cholesterol 25-hydroxylase (CH25H, O95992); 24-hydroxycholesterol 7-alpha-hydroxylase (CYP39A1, Q9NYL5); 7-alpha-hydroxycholest-4-en-3-one 12-alpha-hydroxylase (CYP8B1, Q9UNU6); Alpha-methylacyl-CoA racemase (AMACR, Q9UHK6)

Metabolites:
(24R)-Cholest-5-ene-3-β,7-α,24-triol; 24-Hydroxycholesterol; 25-Hydroxycholesterol; 27-Deoxy-5b-cyprinol; 27-Hydroxycholesterol; 3 α,7 α,24-Trihydroxy-5β-cholestanoyl-CoA; 3 α,7 α,26-Trihydroxy-5β-cholestane; 3 β-Hydroxy-5-cholestenoate; 3'-AMP; 3a,7a,12a,24-Tetrahydroxy-5b-cholestanoyl-CoA; 3a,7a,12a-Trihydroxy-5b-24-oxocholestanoyl-CoA; 3a,7a,12a-Trihydroxy-5b-cholest-24-enoyl-CoA; 3a,7a,12a-Trihydroxy-5b-cholestan-26-al; 3a,7a-Dihydroxy-5b-cholest-24-enoyl-CoA; 3a,7a-Dihydroxy-5b-cholestan-26-al; 3a,7a-Dihydroxy-5b-cholestane; 3a,7a-Dihydroxy-5b-cholestanoyl-CoA; 3α,7α,12α-Trihydroxy-5β-cholestanoic acid; 3α,7α-Dihydroxycoprostanic acid; 3β,7α-Dihydroxy-5-cholestenoate; 5-b-Cholestane-3a ,7a ,12a-triol; 5b-Cyprinol sulfate; 7 α,26-Dihydroxy-4-cholesten-3-one; 7-a,25-Dihydroxycholesterol; 7-a,27-Dihydroxycholesterol; 7a,12a-Dihydroxy-5b-cholestan-3-one; 7a,12a-Dihydroxy-cholestene-3-one; 7a-Hydroxy-5b-cholestan-3-one; 7a-Hydroxy-cholestene-3-one; 7a-Hydroxycholesterol; 7α-Hydroxy-3-oxo-4-cholestenoate; A; AH2; Acceptor; Adenosine diphosphate; Adenosine triphosphate; CE(22:2(13Z,16Z)); Chenodeoxycholic acid; Chenodeoxycholic acid glycine conjugate; Chenodeoxycholoyl-CoA; Cholesterol; Cholic acid; Choloyl-CoA; Coenzyme A; Deoxycholic acid; Deoxycholic acid glycine conjugate; Glycine; Glycocholic acid; Lithocholic acid; Lithocholic acid glycine conjugate; Lithocholyltaurine; NAD; NADH; NADP; NADPH; Oxygen; Palmitic acid; Propionyl-CoA; Pyrophosphate; Reduced acceptor; Taurine; Taurochenodesoxycholic acid; Taurocholic acid; Taurodeoxycholic acid; Water

References:
PMID 12704386, PMID 12878321, PMID 23897684, PMID 10842086, PMID 16141072, PMID 15489334, PMID 21183079

Pathway: Familial Hypercholanemia (FHCA) (SMP0000317, PW000194)